Gluconeogenesis in Coprinopsis cinerea (strain Okayama-7 / 130 / ATCC MYA-4618 / FGSC 9003) (Inky cap fungus) (Hormographiella aspergillata)

Class: Carbohydrate biosynthesis

Member: Triosephosphate isomerase, gene TPI, UniProt Q12574, EC 5.3.1.1
  D-glyceraldehyde 3-phosphate = dihydroxyacetone phosphate [RHEA:18585]
